Pathway figure: Niloticin binds to MD-2 to promote anti-inflammatory pathway activation in macrophage cells
Paper: Niloticin binds to MD-2 to promote anti-inflammatory pathway activation in macrophage cells. Guirong Chen, et al. Int J Immunopathol Pharmacol. 2022 Jan-Dec;36:03946320221133017. PMC9629566, F3
Candidate Homo sapiens genes, from OCR of the figure and alias matching: TLR4, MYD88, IL19

Caption: Niloticin is a potential drug as an MD-2 antagonist. Niloticin may exhibit anti-inflammatory activity by interacting with MD-2 with higher affinity than LPS and suppressing the activation of the LPS-TLR4/MD-2-NF-κB signaling pathway.
